Curated chemical-gene interactions, Comparative Toxicogenomics Database
Organism: Homo sapiens

The compound results in decreased expression of:
- KRAS, MYC (PMID 9381980)

Interactions in context:
- Guanosine inhibits the reaction [the compound results in decreased expression of KRAS] (PMID 9381980)
- Guanosine inhibits the reaction [the compound results in decreased expression of MYC] (PMID 9381980)

Effects on cell and tissue processes:
- Guanosine inhibits the reaction [the compound results in increased apoptotic DNA fragmentation], in MCF-7 Cells (PMID 9381980)
- Guanosine inhibits the reaction [the compound results in increased apoptotic DNA fragmentation], in K562 Cells (PMID 9381980)
- Guanosine inhibits the reaction [the compound results in increased apoptotic DNA fragmentation], in Ovary, Cell Line, Tumor (PMID 9381980)
- the compound results in increased apoptotic DNA fragmentation, in MCF-7 Cells (PMID 9381980)
- the compound results in increased apoptotic DNA fragmentation, in Ovary, Cell Line, Tumor (PMID 9381980)
- the compound results in increased apoptotic DNA fragmentation, in K562 Cells (PMID 9381980)
- the compound results in decreased cell population proliferation, in MCF-7 Cells (PMID 9381980)
- the compound results in decreased cell population proliferation, in K562 Cells (PMID 9381980)
- the compound results in decreased cell population proliferation, in Ovary, Cell Line, Tumor (PMID 9381980)
- the compound results in decreased GTP biosynthetic process, in K562 Cells (PMID 9381980)
- the compound results in decreased IMP dehydrogenase activity, in MCF-7 Cells (PMID 9381980)
- the compound results in decreased IMP dehydrogenase activity, in K562 Cells (PMID 9381980)
- the compound results in decreased IMP dehydrogenase activity, in Ovary, Cell Line, Tumor (PMID 9381980)

Compound: tiazofurin (MeSH C033706)
